Transport systems of one family in the Transporter Classification Database (β-Barrel Porins).

Outer membrane porin, Oms38 (slightly anion selective)
  Example: Oms38 of Borrelia duttonii (B5RLX6) [Gram-negative bacteria]
  Substrates: anion, molecule
  Protein: B5RLX6 - Uncharacterized conserved protein - Borrelia duttonii (strain Ly) - Membrane / Multi-pass membrane protein
  PMIDs: 18787695

Putative porin of 319 aas
  Example: Putative porin of Treponema denticola [Spirochaetes]
  Substrates: molecule
  Protein: TDE_RS04705 (Q73P18) - Putative uncharacterized protein - Treponema denticola (strain ATCC 35405 / CIP 103919 / DSM 14222)

Putative porin of 316 aas
  Example: Putative porin of Spirochaeta africana [Spirochaetes]
  Substrates: molecule
  Protein: H9UGZ3 - Uncharacterized protein - Spirochaeta africana (strain ATCC 700263 / DSM 8902 / Z-7692) - 1 TMS

Putative porin of 326 aas
  Example: Putative porin of Treponema saccharophilum [Spirochaetes]
  Substrates: molecule
  Protein: H7EK91 - Porin Oms38 - Treponema saccharophilum DSM 2985 - 3 TMS

Putative porin of 327 aas
  Example: Putative porin of Firbrobacter succinogenes [Spirochaetes]
  Substrates: molecule
  Protein: C9RIX7 - Putative uncharacterized protein - Fibrobacter succinogenes (strain ATCC 19169 / S85) - 2 TMS

Putative porin of 345 aas with 1 N-terminal TMS and possibly one of two more that follow it.
  Example: Putative porin of Treponema saccharophilum [Spirochaetes]
  Protein: H7EHU3 - Putative uncharacterized protein - Treponema saccharophilum DSM 2985

Putative porin of 345 aas
  Example: Bacteria Spirochaetes Putative porin of Treponema saccharophilum
  Substrates: molecule

Putative toxin of 318 aas
  Example: Putative toxin of Cystobacter fuscus [Proteobacteria]
  Substrates: molecule
  Protein: L9JK48 - Uncharacterized protein - Cystobacter fuscus DSM 2262

Putative toxin of 325 aas
  Example: Putative toxin of Myxococcus xanthus [Proteobacteria]
  Substrates: molecule
  Protein: MXAN_RS18600 (Q1D5R1) - Putative uncharacterized protein - Myxococcus xanthus (strain DK 1622) - 1 TMS

The entry described above is The Spirochaete Outer Membrane Porin (S-OMP) Family (TC 1.B.56).